Complex: SMAD1-SMAD4 complex
Organism: Mus musculus
Complex Portal accession: CPX-146
Also called: SMAD1/SMAD4 transcription factor complex
Assembly: Heterotrimer

A transcription factor complex which binds to the promoters of target genes and recruits co-activators and histone acetyltransferases, such as p300, CBP and P300/CBP-associated factor, facilitating transcription. In response to TGF-beta/activin-family protein binding, primarily BMP (bone morphogenetic proteins), TGF-beta type II receptors phosphorylate TGF-beta type I receptors (ALK1, 2, 3 and 6) which in turn phosphorylates SMAD1 on Ser-463 and Ser-465. This enables binding to SMAD4 to form heteromeric SMAD complexes that enter the nucleus to initiate gene transcription. Because of their relatively low DNA-binding affinity, SMAD complexes interact with a wide variety of DNA-binding proteins. Crosstalk with other signalling pathways and interaction with other DNA-binding cofactors define the specific binding patterns of SMADs; in addition, interaction with coactivators/corepressors modulates their transcriptional activity.

Properties: Preferential formation of the regulatory R-Smad/SMAD4 heterotrimer over the R-Smad homotrimer is largely enthalpy driven, contributed by the unique presence of strong electrostatic interactions within the heterotrimeric interfaces. These electrostatic interactions exist only in the heterotrimer due to specific charged residues in the SMAD4 subunit, Asp-493 and Arg-378, mediating complementary electrostatic interactions with the neighboring R-Smad subunits.

Gene Ontology: transcription, DNA-templated (GO:0006351); BMP signaling pathway (GO:0030509); transforming growth factor beta receptor signaling pathway (GO:0007179); heteromeric SMAD protein complex (GO:0071144); sequence-specific DNA binding transcription factor activity (GO:0003700); double-stranded DNA binding (GO:0003690)

Components:
- Smad1 (SMAD family member 1, UniProt P70340), 2 copies
- Smad4 (SMAD family member 4, UniProt P97471), 1 copy

Evidence: biological system reconstruction evidence based on orthology evidence used in manual assertion (ECO:0005544)
References: PMID 16322555